MNXR162125: Phospholipase D (18:2(9Z,12Z)/18:3(9Z,12Z,15Z)) (phosphatidylcholine)

Reaction: 1-9,12-octadecadienoyl-2-9,12,15-octadecatrienoyl-sn-glycerol-3-phosphate + choline = Phosphatidylcholine(18:2(9Z,12Z)/18:3(9Z,12Z,15Z)) + H2O
Not balanced or not checked.
Compounds:
- 1-9,12-octadecadienoyl-2-9,12,15-octadecatrienoyl-sn-glycerol-3-phosphate (MNXM1093566; biggM:pa182n6183n3)
- choline (MNXM90; chebi:15354), C5H14NO, charge 1, SMILES C[N+](C)(C)CCO
- Phosphatidylcholine(18:2(9Z,12Z)/18:3(9Z,12Z,15Z)) (MNXM1093783; biggM:pc182n6183n3)
- H2O (WATER; mnx:WATER), H2O, charge 0, SMILES [H]O[H]

The same reaction in each source database:
- BiGG PLDPC_LNA_ALNA_c (Phospholipase D (18:2(9Z,12Z)/18:3(9Z,12Z,15Z)) (phosphatidylcholine)): Choline C5H14NO + H+ + 1-9,12-octadecadienoyl-2-9,12,15-octadecatrienoyl-sn-glycerol-3-phosphate = H2O H2O + Phosphatidylcholine(18:2(9Z,12Z)/18:3(9Z,12Z,15Z))
